Sodium Salicylate
organism not stated, Comparative Toxicogenomics Database, MeSH D012980

Sodium Salicylate results in decreased activity of protein:
- IKBKB (PMID 10480951)

Interactions in context:
- Sodium Salicylate inhibits the reaction [TNF protein results in decreased expression of NFKBIA protein] (PMID 10480951)

Effects on cell and tissue processes:
- Sodium Salicylate results in increased negative regulation of NF-kappaB transcription factor activity (PMID 29117515)
